Glycosaminoglycan biosynthesis - heparan sulfate / heparin

9 reactions in ModelSEED biochemistry, ordered through shared intermediates.

1. unnamed reaction (rxn39534): UDP-xylose + Protein serine <=> UDP + (Xyl)1(Ser)1
2. unnamed reaction (rxn39535): UDP-galactose + (Xyl)1(Ser)1 <=> UDP + (Gal)1(Xyl)1(Ser)1
3. unnamed reaction (rxn39536): UDP-galactose + (Gal)1(Xyl)1(Ser)1 <=> UDP + (Gal)2(Xyl)1(Ser)1
4. unnamed reaction (rxn39537): UDPglucuronate + (Gal)2(Xyl)1(Ser)1 <=> UDP + (Gal)2(GlcA)1(Xyl)1(Ser)1
5. unnamed reaction (rxn39539): UDP-N-acetylglucosamine + (Gal)2(GlcA)1(Xyl)1(Ser)1 <=> UDP + (Gal)2(GlcA)1(GlcNAc)1(Xyl)1(Ser)1
6. unnamed reaction (rxn39544): UDPglucuronate + (Gal)2(GlcA)1(GlcNAc)1(Xyl)1(Ser)1 <=> UDP + (Gal)2(GlcA)2(GlcNAc)1(Xyl)1(Ser)1
7. unnamed reaction (rxn39545): UDP-N-acetylglucosamine + (Gal)2(GlcA)2(GlcNAc)1(Xyl)1(Ser)1 <=> UDP + (Gal)2(GlcA)2(GlcNAc)2(Xyl)1(Ser)1
8. unnamed reaction (rxn40030): UDPglucuronate + (Gal)2(GlcA)2(GlcNAc)2(Xyl)1(Ser)1 <=> UDP + (Gal)2(GlcA)3(GlcNAc)2(Xyl)1(Ser)1
9. unnamed reaction (rxn40031): UDP-N-acetylglucosamine + (Gal)2(GlcA)3(GlcNAc)2(Xyl)1(Ser)1 <=> UDP + (Gal)2(GlcA)3(GlcNAc)3(Xyl)1(Ser)1